One subsystem of OptFlux repository model iOD907, a genome-scale metabolic model of Kluyveromyces lactis NRRL Y-1140: 2 reactions and 2 genes.

reaction | equation | compartment | EC | gene rule | PMID
R00267 C3 (Isocitrate+NADP+=>2-Oxoglutarate+CO2+NADPH+H+) | C00311 Isocitrate + C00006 NADP+ → C00026 2-Oxoglutarate + C00011 CO2 + C00005 NADPH + C00080 H+ | cytoplasmic | 1.1.1.42 | IDP1_KLULA_KLLA0B03355g or IDP2_KLULA_KLLA0F12342g | -
R00267 C4 (Isocitrate+NADP+=>2-Oxoglutarate+CO2+NADPH+H+) | C00311 Isocitrate + C00006 NADP+ → C00026 2-Oxoglutarate + C00011 CO2 + C00005 NADPH + C00080 H+ | mitochondrial | 1.1.1.42 | IDP1_KLULA_KLLA0B03355g or IDP2_KLULA_KLLA0F12342g | -

Subsystem: Carbon fixation pathways in prokaryotes and Glutathione metabolism